Ligand: dacinostat
Type: synthetic organic

Targets:
histone deacetylase 1 [HDAC1] (inhibitor, inhibition, non-selective; pKi 9.3; human; PMID 20139990)
histone deacetylase 2 [HDAC2] (inhibitor, inhibition, non-selective; pKi 8.9; human; PMID 20139990)
histone deacetylase 3 [HDAC3] (inhibitor, inhibition, non-selective; pKi 8.4; human; PMID 20139990)
histone deacetylase 4 [HDAC4] (inhibitor, inhibition, non-selective; pKi 5.7; human; PMID 20139990)
histone deacetylase 5 [HDAC5] (inhibitor, inhibition, non-selective; pKi 6.4; human; PMID 20139990)
histone deacetylase 6 [HDAC6] (inhibitor, inhibition, non-selective; pKi 8.0; human; PMID 20139990)
histone deacetylase 7 [HDAC7] (inhibitor, inhibition, non-selective; pKi 5.0; human; PMID 20139990)
histone deacetylase 8 [HDAC8] (inhibitor, inhibition, non-selective; pKi 6.5; human; PMID 20139990)
histone deacetylase 9 [HDAC9] (inhibitor, inhibition, non-selective; pKi 5.1; human; PMID 20139990)